Inhibition, aromatase activity in plasma
Key event 2277, AOP-Wiki

Level of organisation: Tissue
Upstream events: Inhibition, Aromatase
Downstream events: Reduction, Plasma 17beta-estradiol concentrations

Part of:
- Aromatase inhibition leads to reproductive toxicity (including growth and developmental toxicity) in adult female zebrafish (AOP 549, as key event)